Pathway figure: Dietary hemoglobin rescues young piglets from severe iron deficiency anemia: Duodenal expression profile of genes involved in heme iron absorption
Paper: Dietary hemoglobin rescues young piglets from severe iron deficiency anemia: Duodenal expression profile of genes involved in heme iron absorption. Robert Staroń, et al. PLoS One. 2017;12(7):e0181117. PMC5514692, F7
Text mining of the figure suggests these Homo sapiens genes: FLVCR1, BACH1, HMOX1, HEPH
Text mining of the figure suggests these Mus musculus genes: Flvcr1, Bach1, Hmox1, Heph

Caption: Before heme iron can be utilized, heme must be extracted from hemoglobin by proteolytic activity in the stomach and duodenum. Intestinal heme uptake occurs in the proximal part of the duodenum. The first step in heme iron absorption involves intact heme transport across the apical membrane to the enterocyte interior via the HCP1 and HRG1 importers. The passage of heme iron through the enterocyte then divides into two separate pathways. First, intracytoplasmic heme can be catabolized by heme oxygenase 1 (HO1), a process leading to the release of ferrous iron. Freed heme iron is then neutralized by ferritin, a cytosolic multimeric iron-storage protein, or recycled to the circulation via ferroportin (Fpn), where it is bound by transferrin (Tf). Free heme, apart from being a substrate of the enzymatic reaction catalyzed by HO1, may induce the expression of both Hmox1 and Fpn genes at the transcriptional level via the MARE/ARE sequence motif, a regulatory mechanism that involves inactivation of the transcriptional repressor Bach1 and the recruitment of the transcriptional activator Nrf2. In addition, iron extracted from the protoporphyrin ring of heme can promote the translation of the Fpn transcript containing the Iron Responsive Element (IRE) in its 5’ UTR via the Iron Regulatory Proteins. Finally, up-regulation of Fpn on the enterocyte basolateral surface of hemoglobin-fed piglets may be due to the reduced binding of hepcidin (showing a residual concentration in the blood plasma) to cell surface Fpn and thus to its limited internalization and degradation. Orchestrated up-regulation of Fpn expression in duodenal enterocytes at different regulatory steps may be a key event in understanding high heme bioavailability. The second, minor, pathway of heme iron movement involves the transport of intact heme, not catabolized by HO1, across the basolateral membrane by FLVCR1 to the plasma, where it is captured by hemopexin (Hpx) and delivered in the form of heme-hemopexin via receptor CD91 to various sites in the body.
